# Transferred to 5.3.2.7
EC 5.3.3.15
Class: Isomerases > Intramolecular oxidoreductases > Transposing C=C bonds

[Comment]
- Transferred entry: ascopyrone tautomerase. Now EC 5.3.2.7, ascopyrone tautomerase

[History]
- EC 5.3.3.15 created 2006, deleted 2013
